GTPase IMAP family member 5 (gene GIMAP5, UniProt Q96F15, HMDBP08426, locus 7q36.1); also called IAN-5, Immunity-associated nucleotide 4-like 1 protein, Immunity-associated nucleotide 5 protein, Immunity-associated protein 3, hIAN5

Organism: Homo sapiens
Location: Mitochondrion outer membrane; Single-pass type IV membrane protein
General function: Involved in GTP binding
Specific function: Required for mitochondrial integrity and T-cell survival. May contribute to T-cell quiescence
Domains: AIG1 (PF04548)

Associated metabolites
Guanosine triphosphate; N1-Acetylspermine

Gene Ontology
Function: nucleotide binding; gtp binding; guanyl ribonucleotide binding; guanyl nucleotide binding; purine nucleotide binding; binding

References
PMID 14702039, PMID 15489334, PMID 14724691